WELLMER_ORGAN_FLOWER-CDNA_DIFF
Arabidopsis thaliana, PlantGSEA

The organ-expressed genes identified with the flower-specific cDNA array  are listed (Table S7 PubmedID:15100403)

We have compared the gene expression profiles of inflorescences of the floral homeotic mutants apetala1, apetala2, apetala3, pistillata, and agamous with that of wild-type plants using a flower-specific cDNA microarray and a whole genome oligonucleotide array. By combining the Data sets from the individual mutant/wild type comparisons, we were able to identify a large number of genes that are, within flowers, predicted to be specifically or at least predominantly expressed in one type of floral organ. We have analyzed the expression patterns of several of these genes by in situ hybridization and found that they match the predictions that were made based on the microarray experiments. Moreover, genes with known floral organ¨Cspecific expression patterns were correctly assigned by our analysis. The vast majority of the identified transcripts are found in stamens or carpels, whereas few genes are predicted to be expressed specifically or predominantly in sepals or petals. These findings indicate that spatially limited expression of a large number of genes is part of flower development and that its extent differs significantly between the reproductive organs and the organs of the perianth.

Authors: Liming Lai and Xijin Ge
Collection: Literature

Genes (242):
A7, AAS, ABCC14, ACA3, ACOS5, ACT4, ACX2, AGL18, AGL8, AGP11, AGP23, AGP24, AGP40, AGP6, ARPN, ASN1, AT1G06260, AT1G07750, AT1G12570, AT1G16290, AT1G18280, AT1G20130, AT1G23240, AT1G23570, AT1G24620,
AT1G25230, AT1G28375, AT1G29140, AT1G30350, AT1G30795, AT1G33430, AT1G41880, AT1G44970, AT1G47980, AT1G48750, AT1G48900, AT1G52680, AT1G54070, AT1G54860, AT1G60740, AT1G66850, AT1G68875, AT1G70720, AT1G75870, AT1G75920, AT1G78460, AT1G78780, AT1G79910, AT2G02780, AT2G03200,
AT2G03740, AT2G03850, AT2G20320, AT2G26850, AT2G27180, AT2G41800, AT2G43230, AT2G47050, AT3G01240, AT3G01250, AT3G01270, AT3G03430, AT3G05610, AT3G07820, AT3G07850, AT3G14040, AT3G15900, AT3G19020, AT3G21390, AT3G23840, AT3G23860, AT3G26110, AT3G26140, AT3G26860, AT3G27420,
AT3G28750, AT3G28780, AT3G28790, AT3G28820, AT3G28840, AT3G28980, AT3G49540, AT3G50570, AT3G56180, AT3G57340, AT3G57620, AT3G61160, AT3G62710, AT4G02650, AT4G04460, AT4G08670, AT4G12700, AT4G12890, AT4G16745, AT4G20420, AT4G22990, AT4G24380, AT4G25040, AT4G25780, AT4G27580,
AT4G33150, AT4G37900, AT59, AT5G07230, AT5G07410, AT5G07430, AT5G07600, AT5G08540, AT5G12000, AT5G12950, AT5G13380, AT5G15140, AT5G16920, AT5G16960, AT5G18910, AT5G19580, AT5G20790, AT5G23550, AT5G38760, AT5G39880, AT5G44400, AT5G44540, AT5G45775, AT5G45880, AT5G45950,
AT5G47000, AT5G48140, AT5G48210, AT5G53820, AT5G61720, AT5G62080, AT5G62750, ATA20, ATA27, BCP1, BFN1, BGAL11, BGAL7, BXL3, C2, CDEF1, COBL10, COW1, CRC, cwINV4, CXE12, CYP703A2, CYP708A3, CYP86C2, CYP96A15,
CYS2, DAF1, DDB1A, DELTA-VPE, DIN10, DIR6, EMF2, EXL4, EXL6, FAF2, FDH, FLA3, GDI, GDPD3, GH3.3, GILT, GLOX1, GLYI4, GRP14, GRP16, GRP17, GRP19, GRP20, GSTF6, HA9,
HMA4, IAA19, IRX12, KCS15, KIN1, LAP3, LBD27, LCR5, LOX1, LTP12, LTP2, LTP3, LTP4, MEE26, MEE48, MGL, MIOX4, MLP168, MS2, MT2A, NAC025, NAC100, NAC3, PAB5, PDLP3,
PEX11E, PGA4, PGIP1, PLIM2a, PLIM2b, PPDK, PPME1, PRF5, PRK2A, PRP2, PSK5, PTEN1, QRT3, RALFL4, RALFL8, RALFL9, SBT4.13, scpl38, scpl48, SHP1, SHP2, sks11, sks12, sks13, sks14,
SPDS3, STK, SUP, SWEET3, SWEET8, TPX2, TSF, TSM1, UGE3, UNE15, VGD1, VGDH1, VGDH2, WUS, XTH15, XTH24, XTH3
